Oplophorus-luciferin 2-monooxygenase
EC 1.13.12.13
Class: Oxidoreductases > Acting on single donors with incorporation of molecular oxygen (oxygenases) > With incorporation of one atom of oxygen (internal monooxygenases or internal mixed-function oxidases)
Systematic name: Oplophorus-luciferin:oxygen 2-oxidoreductase (decarboxylating)
Also called: Oplophorus luciferase

Reaction:
Oplophorus luciferin + O2 = oxidized Oplophorus luciferin + CO2 + hnu

Reactions in KEGG:
Oplophorus luciferin + Oxygen <=> Oxidized Oplophorus luciferin + hn + CO2 (R07128)

Substrates:
Oplophorus luciferin; O2

Products:
oxidized Oplophorus luciferin; CO2; hnu

Comment:
The luciferase from the deep sea shrimp Oplophorus gracilirostris is a complex composed of more than one protein. The enzyme's specificity is quite broad, with both coelenterazine and bisdeoxycoelenterazine being good substrates.

Orthologs:
oplophorus-luciferin 2-monooxygenase catalytic subunit (K21823)

History:
EC 1.13.12.13 created 2004

References:
Shimomura O et al. Properties and reaction mechanism of the bioluminescence system of the deep-sea shrimp Oplophorus gracilorostris. Biochemistry 17:994-8 (1978) PMID:629957
Inouye S et al. Secretional luciferase of the luminous shrimp Oplophorus gracilirostris: cDNA cloning of a novel imidazopyrazinone luciferase(1). FEBS Lett 481:19-25 (2000) PMID:10984608
